Fatty acid biosynthesis (octadecanoic acid in Acinetobacter baumannii ATCC 19606 = CIP 70.34 = JCM 6841
Subsystem of Curated model of A. baumannii ATCC 19606 (BioModels MODEL2406250008), a genome-scale metabolic model of Acinetobacter baumannii ATCC 19606 = CIP 70.34 = JCM 6841. It holds 1 reaction and 8 genes.

1. synthesis of octadecanoyl-[acyl-carrier protein], EC 1.1.1.100, 1.3.1.9, 2.3.1.41, 2.3.1.180, 4.2.1.-
   Acetyl-[acyl-carrier protein] + 8 Malonyl-[acyl-carrier protein] + 16 NADPH -> 16 NADP+ + Octadecanoyl-[acyl-carrier protein] + 8 CO2 + 8 Acyl-carrier protein  (cytoplasm)
   Genes: PROKKA_03462 and PROKKA_00604 and (PROKKA_03267 or PROKKA_02588 or PROKKA_02772 or PROKKA_00377) and PROKKA_00091 and PROKKA_02657

Genes: PROKKA_03462, PROKKA_00604, PROKKA_03267, PROKKA_02588, PROKKA_02772, PROKKA_00377, PROKKA_00091, PROKKA_02657